Organism: Verminephrobacter eiseniae (strain EF01-2)

Sub-pathway: L-seryl-tRNA(Sec) from L-serine and tRNA(Sec)
Step 1 of 1: Serine--tRNA ligase, gene serS (Veis_3651), UniProt A1WP10, EC 6.1.1.11
  tRNA(Ser) + L-serine + ATP = L-seryl-tRNA(Ser) + AMP + diphosphate + H(+) [RHEA:12292]
  tRNA(Sec) + L-serine + ATP = L-seryl-tRNA(Sec) + AMP + diphosphate + H(+) [RHEA:42580]
  Location: Cytoplasm
  Evidence for the pathway: by sequence model

Pathway: selenocysteinyl-tRNA(Sec) biosynthesis (aminoacyl-trna biosynthesis) in Verminephrobacter eiseniae (strain EF01-2).
